Organism: Acaryochloris marina (strain MBIC 11017)

Sub-pathway: isopentenyl diphosphate from 1-deoxy-D-xylulose 5-phosphate
Step 1 of 6: 1-deoxy-D-xylulose 5-phosphate reductoisomerase, gene dxr (AM1_0563), UniProt B0CD21, EC 1.1.1.267
  1-deoxy-D-xylulose 5-phosphate + NADPH + H(+) => 2-C-methyl-D-erythritol 4-phosphate + NADP(+) [RHEA:13717]
  Cofactors: Mg(2+), Mn(2+)
  Function: Catalyzes the NADPH-dependent rearrangement and reduction of 1-deoxy-D-xylulose-5-phosphate (DXP) to 2-C-methyl-D-erythritol 4-phosphate (MEP).
  Evidence for the pathway: by sequence model
Step 2 of 6: 2-C-methyl-D-erythritol 4-phosphate cytidylyltransferase, gene ispD (AM1_3984), UniProt B0C9F6, EC 2.7.7.60
  2-C-methyl-D-erythritol 4-phosphate + CTP + H(+) = 4-CDP-2-C-methyl-D-erythritol + diphosphate [RHEA:13429]
  Function: Catalyzes the formation of 4-diphosphocytidyl-2-C-methyl-D-erythritol from CTP and 2-C-methyl-D-erythritol 4-phosphate (MEP).
  Evidence for the pathway: by sequence model
Step 3 of 6: 4-diphosphocytidyl-2-C-methyl-D-erythritol kinase, gene ispE (AM1_1752), UniProt B0CC88, EC 2.7.1.148
  4-CDP-2-C-methyl-D-erythritol + ATP = 4-CDP-2-C-methyl-D-erythritol 2-phosphate + ADP + H(+) [RHEA:18437]
  Evidence for the pathway: by sequence model
Step 4 of 6: 2-C-methyl-D-erythritol 2,4-cyclodiphosphate synthase, gene ispF (AM1_2915), UniProt B0CBC9, EC 4.6.1.12
  4-CDP-2-C-methyl-D-erythritol 2-phosphate = 2-C-methyl-D-erythritol 2,4-cyclic diphosphate + CMP [RHEA:23864]
  Cofactors: a divalent metal cation
  Evidence for the pathway: by sequence model
Step 5 of 6: 4-hydroxy-3-methylbut-2-en-1-yl diphosphate synthase (ferredoxin), gene ispG (AM1_0149), UniProt B0C6E1, EC 1.17.7.1
  (2E)-4-hydroxy-3-methylbut-2-enyl diphosphate + 2 oxidized [2Fe-2S]-[ferredoxin] + H2O = 2-C-methyl-D-erythritol 2,4-cyclic diphosphate + 2 reduced [2Fe-2S]-[ferredoxin] + H(+) [RHEA:26119]
  Cofactors: [4Fe-4S] cluster
  Evidence for the pathway: by sequence model
Step 6 of 6: 4-hydroxy-3-methylbut-2-enyl diphosphate reductase, gene ispH (AM1_4950), UniProt B0C4N8, EC 1.17.7.4
  isopentenyl diphosphate + 2 oxidized [2Fe-2S]-[ferredoxin] + H2O = (2E)-4-hydroxy-3-methylbut-2-enyl diphosphate + 2 reduced [2Fe-2S]-[ferredoxin] + 2 H(+) [RHEA:24488]
  dimethylallyl diphosphate + 2 oxidized [2Fe-2S]-[ferredoxin] + H2O = (2E)-4-hydroxy-3-methylbut-2-enyl diphosphate + 2 reduced [2Fe-2S]-[ferredoxin] + 2 H(+) [RHEA:24825]
  Cofactors: [4Fe-4S] cluster
  Evidence for the pathway: by sequence model

Pathway: isopentenyl diphosphate biosynthesis via DXP pathway (isoprenoid biosynthesis) in Acaryochloris marina (strain MBIC 11017).
